Organism: Saccharomyces cerevisiae S288C
Assembly: Heterotrimer

Components:
1. SSS1 (Protein transport protein SSS1, UniProt P35179), 1 copy
2. SSH1 (Sec sixty-one protein homolog, UniProt P38353), 1 copy
3. SBH2 (Protein transport protein SBH2, UniProt P52871), 1 copy

Evidence: physical interaction evidence used in manual assertion (ECO:0000353); intact:EBI-2614607

Complex: SSH1 translocon complex
Complex Portal accession: CPX-1834

Forms the protein-conducting channel (PCC) for secretory and membrane proteins which engages in the post- and cotranslational translocation of secretory proteins across and the insertion of integral membrane proteins into the membrane of the endoplasmic reticulum. The ribosome with an emerging signal sequence is targeted to the membrane by the signal recognition particle (SRP) and its receptor. The Ssh1 complex acts as a receptor for the ribosome via its cytosolic loops. The alignment of the ribosomal tunnel with a central pore of the PCC allows direct movement of the nascent chain from the ribosomal tunnel exit across or into the membrane. The SSH1 translocon complex does not appear to be required for the transport of glycoproteins (see SEC61 translocon complex, CPX-1833). Recognizes proteins bearing strongly hydrophobic signal sequences. Binds to the oligosaccharyl transferase complex variant 1 (CPX-1638) which selectively glycosylates nascent polypeptide chains in the endoplasmic reticulum.

Gene Ontology: endoplasmic reticulum membrane (GO:0005789); SRP-dependent cotranslational protein targeting to membrane (GO:0006614); Ssh1 translocon complex (GO:0071261); signal sequence binding (GO:0005048)